Reaction: PMF (MNXM01) [side 1] + L-aspartate (MNXM1364497) [side 1] = PMF (MNXM01) [side 2] + L-aspartate (MNXM1364497) [side 2]
Mass and charge balanced. Transport between compartments.
Compounds:
- PMF (MNXM01; mnx:PMF), H, charge 1, SMILES [H+]
- L-aspartate (MNXM1364497; chebi:29991), C4H6NO4, charge -1, SMILES [NH3+][C@@H](CC(=O)[O-])C(=O)[O-]

The same reaction in each source database:
- BiGG: L-Aspartate [mitochondrion] + H+ [mitochondrion] = L-Aspartate [cytosol] + H+ [cytosol]
- BiGG: L-Aspartate [nucleus] + H+ [nucleus] = L-Aspartate [cytosol] + H+ [cytosol]
- BiGG: L-Aspartate [cytosol] + H+ [cytosol] = L-Aspartate [periplasm] + H+ [periplasm]
- BiGG: L-Aspartate [cytosol] + H+ [cytosol] = L-Aspartate [extracellular] + H+ [extracellular]
- BiGG: L-Aspartate [cytosol] + H+ [cytosol] = L-Aspartate [vacuole] + H+ [vacuole]
- BiGG: L-Aspartate [chloroplast] + H+ [chloroplast] = L-Aspartate [cytosol] + H+ [cytosol]
- BiGG: L-Aspartate [cytosol] + H+ [cytosol] = L-Aspartate [peroxisome] + H+ [peroxisome]
- ModelSEED: L-Aspartate [outside] + H+ [outside] = L-Aspartate [inside] + H+ [inside]
- ModelSEED: L-Aspartate [inside] + H+ [inside] = L-Aspartate [outside] + H+ [outside]
- VMH: h [extracellular] + L-aspartate [extracellular] => h [cytosol] + L-aspartate [cytosol]
- VMH: h [periplasm] + L-aspartate [periplasm] => h [cytosol] + L-aspartate [cytosol]

Names: Aspartate mitochondrial transport via proton symport; Aspartate nuclear transport via proton symport; L-aspartate transport in via proton symport (periplasm); L aspartate reversible transport via proton symport; L aspartate transport out via proton symport vacuolar; Amino acid transporter (asp-L), chloroplast; Amino acid transporter (asp-L), glyoxysomal; TRANS-RXNBWI-115637.ce.maizeexp.L-ASPARTATE_L-ASPARTATE; Amino acid transporter (asp-L); Aspartate-H+ symport; General amino acid permease AGP3; L-aspartate reversible transport via proton symport; L-aspartate transport in via proton symport; L-aspartate transport out via proton symport; L-aspartatereversibletransportviaprotonsymport; aspartate transport via proton symport; aspartate-glutamate transporter AGC1; Mitochondrial aspartate-glutamate transporter AGC1; AGC1_2; aspartate nuclear transport via proton symport; ASPt2n; L-aspartate transport out via proton symport, vacuolar; ASPt7; R_ASPth; R_ASPtx; ASPt2pp

Source identifiers: BiGG ASPt2m, BiGG ASPt2n, BiGG ASPt2pp, BiGG ASPt2r, BiGG ASPt7, BiGG ASPth, BiGG ASPtx, ModelSEED rxn05217, ModelSEED rxn09781, ModelSEED rxn09825, ModelSEED rxn13233, ModelSEED rxn34358, ModelSEED rxn34456, ModelSEED rxn39046, VMH ASPt2, VMH ASPt2pp, VMH ASPt2r, VMH ASPt2rpp
MetaNetX MNXR96106
